Diseases of metabolism

Organism: Homo sapiens
Source: Reactome R-HSA-5668914

Part of: Disease
Child pathways:
- Diseases associated with surfactant metabolism
- Phenylketonuria
- Diseases of nucleotide metabolism
- Diseases of branched-chain amino acid catabolism
- Defective ACTH causes obesity and POMCD
- Diseases of carbohydrate metabolism
- Diseases of glycosylation
- Diseases of mitochondrial beta oxidation
- Diseases of the urea cycle
- Metabolic disorders of biological oxidation enzymes
- Defects in vitamin and cofactor metabolism
- Abnormal conversion of 2-oxoglutarate to 2-hydroxyglutarate

Metabolic processes in human cells generate energy through the oxidation of molecules consumed in the diet and mediate the synthesis of diverse essential molecules not taken in the diet as well as the inactivation and elimination of toxic ones generated endogenously or present in the extracellular environment. Mutations that disrupt these processes by inactivating a required enzyme or regulatory protein, or more rarely by changing its specificity can lead to severe diseases. Metabolic diseases annotated here involve aspects of carbohydrate, glycosylation, amino acid (phenylketonuria), surfactant and vitamin metabolism, and biological oxidations. One somatic mutation that affects cytosolic isocitrate metabolism, often found in glioblastomas and some lymphoid neoplasms, is also annotated. Also described are mutated forms of adrenocorticotropic hormone (ACTH) that can lead to obesity, resulting in excessive accumulation of body fat.

Participating genes (sub-pathways included) (273): ABCA3, ABCD4, ACACA, ACAN, ACAT1, ACY1, ADA, ADAMTS1, ADAMTS10, ADAMTS12, ADAMTS13, ADAMTS14, ADAMTS15, ADAMTS16, ADAMTS17, ADAMTS18, ADAMTS19, ADAMTS2, ADAMTS20, ADAMTS3, ADAMTS4, ADAMTS5, ADAMTS6, ADAMTS7, ADAMTS8, ADAMTS9, ADAMTSL1, ADAMTSL2, ADAMTSL3, ADAMTSL4, ADAMTSL5, AGRN, AHCY, ALDOB, ALG1, ALG11, ALG12, ALG13, ALG14, ALG2, ALG3, ALG6, ALG8, ALG9, AMN, APRT, ARG1, ARSB, ASL, ASS1, AUH, B3GALT6, B3GAT3, B3GLCT, B4GALT1, B4GALT7, B4GAT1, BCAN, BCKDHA, BCKDHB, BCKDK, BGN, BTD, C1GALT1, C1GALT1C1, CBLIF, CD320, CFP, CHST14, CHST3, CHST6, CHSY1, CPS1, CSF2RA, CSF2RB, CSPG4, CSPG5, CTSA, CUBN, CYP11A1, CYP11B1, CYP11B2, CYP17A1, CYP19A1, CYP1B1, CYP21A2, CYP24A1, CYP26B1, CYP26C1, CYP27A1, CYP27B1, CYP2R1, CYP2U1, CYP4F22, CYP7B1, DAG1, DBT, DCN, DCXR, DHDDS, DLD, DOLK, DPAGT1, DPM1, DPM2, DPM3, ECHS1, EPM2A, EXT1, EXT2, FDX1, FDX2, FDXR, FMO3, FMOD, G6PC1, G6PC3, GAA, GALE, GALK1, GALM, GALNS, GALNT12, GALNT3, GALT, GBE1, GCLC, GCLM, GFPT1, GGT1, GLB1, GNE, GNS, GPC1, GPC2, GPC3, GPC4, GPC5, GPC6, GSS, GUSB, GYG1, GYG2, GYS1, GYS2, HEXA, HEXB, HGSNAT, HIBCH, HLCS, HPRT1, HSPG2, HYAL1, IDH1, IDS, IDUA, IVD, KERA, KHK, LARGE1, LCT, LFNG, LMBRD1, LUM, MAN1B1, MAOA, MAT1A, MC2R, MCCC1, MCCC2, MGAT2, MMAA, MMAB, MMACHC, MMADHC, MMUT, MOGS, MPDU1, MPI, MTR, MTRR, MUC1, MUC12, MUC13, MUC15, MUC16, MUC17, MUC19, MUC2, MUC20, MUC21, MUC3A, MUC3B, MUC4, MUC5AC, MUC5B, MUC6, MUC7, MUCL1, NAGLU, NAGS, NCAN, NEU1, NHLRC1, NMRAL1, NOTCH1, NOTCH2, NOTCH3, NOTCH4, NUS1, OGN, OMD, OPLAH, OTC, PAH, PAPSS2, PC, PCCA, PCCB, PGM1, PMM2, PNP, POMC, POMGNT1, POMT1, POMT2, PPM1K, PPP1R3C, PRELP, RFT1, RPIA, RPS27A, SBSPON, SDC1, SDC2, SDC3, SDC4, SEMA5A, SEMA5B, SFTA3, SFTPA1, SFTPA2, SFTPB, SFTPC, SFTPD, SGSH, SI, SLC25A15, SLC26A2, SLC34A2, SLC35D1, SLC37A4, SPON1, SPON2, SRD5A3, SSPOP, ST3GAL3, TALDO1, TBXAS1, TCN2, THBS1, THBS2, THSD1, THSD4, THSD7A, THSD7B, TPMT, UBA52, UBB, UBC, UGT1A1, UGT1A4, VCAN